Organism: multiple species (generic pathway)

Steps (the source gives no order; links and order are inferred where one step's product is used by another):

Reaction 1: State transition
Equation: p53 -> p53 {active}
Takes place in: cytosol
Leads to: step 6, step 4, step 8, step 2, P53 pathway

Reaction 2: Transcription
Product: p110alpha (RNA)
Template: p110alpha (DNA)
Takes place in: cytosol
Inhibitors (-): p53 {active}
Where:
  p110alpha (DNA): genes of PANTHER subfamilies PTHR10048:SF107
Leads to: step 3

Reaction 3: Translation
Product: P110alpha {active}
Template: p110alpha (RNA)
Takes place in: cytosol
Where:
  P110alpha: family of Homo sapiens PIK3CA; Bos taurus PIK3CA; Canis lupus familiaris PIK3CA; Gallus gallus PIK3CA; Macaca mulatta PIK3CA; Monodelphis domestica PIK3CA; Mus musculus Pik3ca; Ornithorhynchus anatinus PIK3CA; Pan troglodytes PIK3CA; Rattus norvegicus Pik3ca; Xenopus tropicalis pik3ca
Leads to: step 11

Reaction 4: Transcription
Product: PTEN (RNA)
Template: PTEN (DNA)
Takes place in: cytosol
Activators (+): p53 {active}
Where:
  PTEN (DNA): genes of PANTHER subfamilies PTHR12305:SF100, PTHR12305:SF102
Leads to: step 5

Reaction 5: Translation
Product: PTEN
Template: PTEN (RNA)
Takes place in: cytosol
Where:
  PTEN: family of Homo sapiens TPTE, PTEN; Arabidopsis thaliana PTEN1, PTEN2A; Caenorhabditis elegans daf-18; Canis lupus familiaris PTEN; Dictyostelium discoideum pteN; Drosophila melanogaster Pten; Gallus gallus PTEN; Macaca mulatta PTEN; Mus musculus Tpte, Pten; Pan troglodytes PTEN; Rattus norvegicus Pten; Xenopus tropicalis pten
Leads to: step 13

Reaction 6: Transcription
Product: Mdm2 (RNA)
Template: Mdm2 (DNA)
Takes place in: cytosol
Activators (+): p53 {active}
Where:
  Mdm2 (DNA): genes of PANTHER subfamilies PTHR46858:SF13, PTHR46858:SF16
Leads to: step 7

Reaction 7: Translation
Product: Mdm2
Template: Mdm2 (RNA)
Takes place in: cytosol
Where:
  Mdm2: family of Homo sapiens MDM2, MDM4; Bos taurus MDM2, MDM4; Danio rerio mdm2; Macaca mulatta MDM4, MDM2; Mus musculus Mdm4, Mdm2; Pan troglodytes MDM2, MDM4; Rattus norvegicus Mdm4, Mdm2
Leads to: step 18, step 8

Reaction 8: State transition
Equation: p53 {active} -> s77
Takes place in: cytosol
Activators (+): Mdm2

Reaction 9: Heterodimer association
Equation: Insulin IGF + INSR IGF-R IRR [cytosol] -> Complex (Insulin IGF/INSR IGF-R IRR) [cytosol]
Where:
  Insulin IGF: family of Homo sapiens IGF1, IGF2, INS; Bos taurus IGF2, INS, IGF1; Canis lupus familiaris INS; Danio rerio igf1, ins, igf2a, igf2b; Gallus gallus IGF1, INS, IGF2; Mus musculus Ins1, Igf2, Igf1, Ins2; Ornithorhynchus anatinus IGF1; Pan troglodytes INS; Rattus norvegicus Ins1, Igf1, Igf2, Ins2
  INSR IGF-R IRR: family of Homo sapiens IGF1R, INSRR, IGF2R, INSR; Bos taurus IGF2R, INSR, INSRR; Branchiostoma floridae LOC118410612; Canis lupus familiaris INSRR, INSR; Danio rerio igf1rb, igf1ra; Drosophila melanogaster InR; Gallus gallus IGF2R; Macaca mulatta IGF1R, IGF2R; Monodelphis domestica A0A5F8HGW3, IGF2R; Mus musculus Igf2r, Insr, Igf1r, Insrr; Pan troglodytes IGF1R, INSRR, INSR, IGF2R; Rattus norvegicus Insr, Igf1r, Insrr, Igf2r
  Complex (Insulin IGF/INSR IGF-R IRR) = complex of INSR IGF-R IRR, Insulin IGF
Leads to: step 10

Reaction 10: State transition
Equation: IRS 1-4 + ATP -> ADP + IRS 1-4 {active}
Takes place in: cytosol
Catalyst: Complex (Insulin IGF/INSR IGF-R IRR)
Where:
  IRS 1-4: family of Homo sapiens IRS4, IRS1, IRS2; Bos taurus IRS1; Drosophila melanogaster chico; Macaca mulatta IRS2, IRS1; Mus musculus Irs4, Irs1; Pan troglodytes IRS1; Rattus norvegicus Irs3, Irs1; Xenopus tropicalis irs4
Leads to: step 11

Reaction 11: Heterodimer association
Equation: PI3-K + P110alpha {active} -> Complex (PI3-K/P110alpha)
Takes place in: cytosol
Catalyst: IRS 1-4 {active}
Where:
  Complex (PI3-K/P110alpha) = complex of P110alpha {active}, PI3-K {active}
Leads to: step 12

Reaction 12: State transition
Equation: PiP2 -> PiP3
Takes place in: cytosol
Catalyst: Complex (PI3-K/P110alpha)
Leads to: step 13, step 14

Reaction 13: State transition
Equation: PiP3 -> PiP2
Takes place in: cytosol
Catalyst: SHIP2 | PTEN
Where:
  SHIP2: family of Homo sapiens INPPL1; Bos taurus INPPL1; Canis lupus familiaris INPPL1; Macaca mulatta INPPL1; Mus musculus Inppl1; Rattus norvegicus Inppl1
Leads to: step 12

Reaction 14: State transition
Equation: PDK1/2 -> PDK1/2 {active}
Takes place in: cytosol
Catalyst: PiP3
Where:
  PDK1/2: family of Homo sapiens PDPK1; Arabidopsis thaliana PDPK1; Drosophila melanogaster Pdk1; Gallus gallus PDPK1; Mus musculus Pdpk1; Oryza sativa Japonica Group A0A8J8XIM6; Pan troglodytes PDPK1; Rattus norvegicus Pdpk1; Saccharomyces cerevisiae S288C PKH1, PKH3, PKH2; Schizosaccharomyces pombe 972h- ksg1
Leads to: step 15

Reaction 15: State transition
Equation: AKT + ATP -> ADP + AKT {active}
Takes place in: cytosol
Catalyst: PDK1/2 {active}
Leads to: step 16, step 18, step 21, step 19

Reaction 16: State transition
Equation: ATP + FKHR {active} -> ADP + FKHR
Takes place in: nucleus
Catalyst: AKT {active} [cytosol]
Where:
  FKHR: family of Homo sapiens FOXO1, FOXO3; Bos taurus FOXO3; Danio rerio foxo3b; Drosophila melanogaster foxo; Macaca mulatta FOXO1, FOXO3; Mus musculus Foxo1, Foxo3; Pan troglodytes FOXO3, FOXO1; Rattus norvegicus Foxo3, Foxo1
Leads to: step 17, Cell survival maintenance

Reaction 17: Transport
Equation: FKHR [nucleus] -> FKHR [cytosol]
Leads to: Cell growth low ROS high HSP

Reaction 18: State transition
Equation: Mdm2 -> Mdm2 {active}
Takes place in: cytosol
Catalyst: AKT {active}
Leads to: P53 pathway

Reaction 19: State transition
Equation: Complex (Tsc1/Tsc2) {active} -> Complex (Tsc2/Tsc1)
Takes place in: cytosol
Catalyst: AKT {active}
Where:
  Complex (Tsc1/Tsc2) {active} = complex of Tsc1, Tsc2
  Tsc1: family of Homo sapiens TSC1; Macaca mulatta TSC1; Mus musculus Tsc1; Pan troglodytes TSC1; Rattus norvegicus Tsc1
  Tsc2: family of Homo sapiens TSC2; Bos taurus TSC2; Canis lupus familiaris TSC2; Macaca mulatta TSC2; Mus musculus Tsc2; Pan troglodytes TSC2; Rattus norvegicus Tsc2
  Complex (Tsc2/Tsc1) = complex of Tsc1, Tsc2
Leads to: step 20

Reaction 20: Dissociation
Equation: Complex (Tsc2/Tsc1) [cytosol] -> Tsc1 [cytosol] + Tsc2 [nucleus]

Reaction 21: State transition
Equation: GSK-3 {active} + ATP -> ADP + GSK-3
Takes place in: cytosol
Catalyst: AKT {active}
Where:
  GSK-3: family of Homo sapiens GSK3B, GSK3A; Bos taurus GSK3A; Caenorhabditis briggsae A0AAE9FL80; Caenorhabditis elegans C44H4.6, gsk-3; Canis lupus familiaris GSK3A; Danio rerio gsk3ab, gsk3ba, gsk3bb; Drosophila melanogaster Pk34A, gskt; Gallus gallus GSK3A; Macaca mulatta GSK3B; Monodelphis domestica GSK3B; Mus musculus Gsk3a, Gsk3b; Neurospora crassa OR74A prk-1; Pan troglodytes GSK3A; Rattus norvegicus Gsk3b, Gsk3a; Schizosaccharomyces pombe 972h- gsk31

Participating genes (23): FOXO1, FOXO3, GSK3A, GSK3B, IGF1, IGF1R, IGF2, IGF2R, INPPL1, INS, INSR, INSRR, IRS1, IRS2, IRS4, MDM2, MDM4, PDPK1, PIK3CA, PTEN, TPTE, TSC1, TSC2

Pathway: Insulin/IGF pathway-protein kinase B signaling cascade
PANTHER Pathway P00033

Outcomes:
- Cell growth low ROS high HSP: activators (+): FKHR
- Cell survival maintenance: activators (+): FKHR
- Glucose depreivation response: activators (+): Complex (Tsc1/Tsc2) {active}
- Glycogen synthesis: activators (+): GSK-3 {active}
- P53 pathway: activators (+): Mdm2 {active}
- P53 pathway: activators (+): p53 {active}
- p27 Apoptosis: activators (+): FKHR {active}

The insulin receptor (IR), insulin-like growth factor receptor (IGFR), and insulin-receptor-related receptor (IRR) form a subgroup of receptor tyrosine kinases involved in regulating cellular growth and organismal metabolism. The activated IR regulates cellular uptake and metabolism of fuels, while the activated IGFR promotes cell growth, survival, and differentiation. Knockout mice studies have revealed the IGF-I receptor mediates IGF-I and IGF-II action on prenatal growth as well as IGF-I action on postnatal growth. The IR mediates prenatal growth in response to IGF-II and postnatal growth in response to insulin. All of these receptors share extensive structural homology and utilize the same downstream signalling cascades, one of which is illustrated here. Thus, how specificity is achieved in physiological outputs remains unclear, although it is thought to occur, in part, by differences in the locations and levels of receptor expression.
Medline=11737239
Medline=11739335
Medline=11897402
Medline=12169433
Medline=12175645
Medline=12360255
PMID: 11737239
PMID: 11739335
PMID: 11897402
PMID: 12169433
PMID: 12175645
PMID: 12360255